APOB
Type: protein
Organism: Homo sapiens
Identifier: P04114
Protein name: Apolipoprotein B-100

Curated causal relations that act on it:
HBA1 (Hemoglobin subunit alpha) stabilizes APOB (indirect).
  Evidence (PMID 8611031; Homo sapiens; Regulation of binding): Hemoglobin induced apolipoprotein B crosslinking in low-density lipoprotein peroxidation. Crosslinked apo B was shown to resist lysosomal degradation, thereby causing accumulation of oxidized LDL in macrophages

HBB (Hemoglobin subunit beta) stabilizes APOB (indirect).
  Evidence (PMID 8611031; Homo sapiens; Regulation of binding): Hemoglobin induced apolipoprotein B crosslinking in low-density lipoprotein peroxidation. Crosslinked apo B was shown to resist lysosomal degradation, thereby causing accumulation of oxidized LDL in macrophages

MTTP (Microsomal triglyceride transfer protein large subunit) up-regulates the activity of APOB by lipidation.
  Evidence (PMID 23721961; Homo sapiens): As ApoB is translated, it is lipidated by microsomal triglyceride transfer protein (MTP). MTP adds triglycerides to the nascent ApoB during its co-translational translocation into the lumen of the endoplasmic reticulum.

INS (Insulin) destabilizes APOB (indirect).
  Evidence (PMID 23721961; Homo sapiens): Insulin decreases ApoB secretion by promoting ApoB degradation in the hepatocyte. Though insulin does not alter ApoB mRNA levels, it inhibits ApoB translation by promoting the trafficking of ApoB mRNA into P-bodies, aggregates of translationally repressed mRNAs

RAD21 (Double-strand-break repair protein rad21 homolog) down-regulates the quantity of APOB by transcriptional regulation.
  Evidence (PMID 25575569; Homo sapiens): The promoter region of APOB bound RAD21 but not RAD21 p.622 Ala>Thr; expression of wild-type RAD21 in HEK293 cells repressed expression of APOB, compared with control vector.

mTORC1 (complex: MTOR, RPTOR, DEPTOR, AKT1S1, MLST8) represses the expression of APOB by translation regulation (indirect).
  Evidence (PMID 23721961; Homo sapiens): Activation of mTORC1 also has dual effects on ApoB synthesis: it inhibits ApoB secretion by decreasing ApoB translation, but promotes ApoB secretion by inhibiting sortilin.

AMFR (E3 ubiquitin-protein ligase AMFR) destabilizes APOB by ubiquitination.
  Evidence (PMID 33591966; Homo sapiens): In physiological condition, the unnecessary apoB is usually ubiquitinated by E3 ligase AMFR, and subsequently degraded by ubiquitination proteasomes.